Transcription factor: YAP1 (Yes1 associated transcriptional regulator)
Species: Homo sapiens
Database: CollecTRI
Content: signed transcription factor to target gene interactions collected from curated and text-mined resources

Activated targets (6):
- FSTL3 (follistatin like 3): SIGNOR; PMID 23038772
- WWC1 (WW and C2 domain containing 1): SIGNOR; PMID 21233212
- BAX (BCL2 associated X, apoptosis regulator): NTNU curated; PMID 19137013
- BMP4 (bone morphogenetic protein 4): SIGNOR; PMID 23038772
- SFN (stratifin): IntAct (sign from the factor's usual mode); PMID 25670079
- TEAD1 (TEA domain transcription factor 1): GOA; PMID 20123905

Repressed targets (3):
- SOX5 (SRY-box transcription factor 5): Pavlidis2021; PMID 29511023
- SOX6 (SRY-box transcription factor 6): Pavlidis2021; PMID 29511023
- SOX9 (SRY-box transcription factor 9): Pavlidis2021; PMID 29511023
